# ArgR regulon

Organism: Anoxybacillus flavithermus WK1
Source: RegPrecise 3
Regulator type: Transcription factor
Regulation mode: repressor (activator)
Size: 10 genes in 4 operons
Method: comparative genomics reconstruction; positions are relative to the first gene's start codon

Regulated operons:
- Aflv_0223. Site: TTGTATATTTATAAAA at -64 (score 4.6). Genes: Aflv_0223: Acetyltransferase, GNAT family (EC 2.3.1.-).
- argC-argJ-argB-argD. Site: TTTTATTTTTATGCAG at -54 (score 4.5). Genes: argC (Aflv_2152): N-acetyl-gamma-glutamyl-phosphate reductase (EC 1.2.1.38); argJ (Aflv_2151): Glutamate N-acetyltransferase (EC 2.3.1.35) / N-acetylglutamate synthase (EC 2.3.1.1); argB (Aflv_2150): Acetylglutamate kinase (EC 2.7.2.8); argD (Aflv_2149): Acetylornithine aminotransferase (EC 2.6.1.11).
- argG-argH. Sites: TTTTATTTTAATAAAA at -116 (score 4.4); ATGAATAAATATAAAT at -51 (score 5.1); AAGTATTTTTATTCTT at -31 (score 4.1). Genes: argG (Aflv_0482): Argininosuccinate synthase (EC 6.3.4.5); argH (Aflv_0483): Argininosuccinate lyase (EC 4.3.2.1).
- carA-carB-argF. Site: ATGAATAAAAATTCTT at -49 (score 4.7). Genes: carA (Aflv_2148): Carbamoyl-phosphate synthase small chain (EC 6.3.5.5); carB (Aflv_2147): Carbamoyl-phosphate synthase large chain (EC 6.3.5.5); argF (Aflv_2146): Ornithine carbamoyltransferase (EC 2.1.3.3).

Biological process: Arginine biosynthesis; Arginine degradation
Effector: Arginine
Regulator family: ArgR
Regulator locus tag: Aflv_0950
Regulog: ArgR - Bacillales
